SF3B6 (splicing factor 3B, 14 kDa subunit)
Signalling relations curated in SPIKE. Organism: Homo sapiens.

- Member of: U12 snRNP (complex)
- Interacts with: IKBKE (Y2H) [PMID 17145710, 17353931]; SF3A2 [PMID 17332742]; RTCA (Y2H) [PMID 17145710]; SMNDC1 (Y2H) [PMID 17145710, 17353931]; MCC (Y2H) [PMID 17145710]; TNIK (Y2H) [PMID 17145710]; PRKAB1 (Y2H) [PMID 17145710, 17353931]; PHLDA3 (Y2H) [PMID 17145710, 17353931]; PINX1 (IP) [PMID 17353931]; VHL (Y2H) [PMID 17145710]